L-tryptophan biosynthesis in Nitratidesulfovibrio vulgaris (strain ATCC 29579 / DSM 644 / CCUG 34227 / NCIMB 8303 / VKM B-1760 / Hildenborough) (Desulfovibrio vulgaris)

Class: Amino-acid biosynthesis

Sub-pathway: L-tryptophan from chorismate
Step 5 of 5: Tryptophan synthase alpha chain, gene trpA (DVU_0471), UniProt Q72EU7, EC 4.2.1.20
  (1S,2R)-1-C-(indol-3-yl)glycerol 3-phosphate + L-serine = D-glyceraldehyde 3-phosphate + L-tryptophan + H2O [RHEA:10532]
  Evidence for the pathway: by sequence model
